Organism: Homo sapiens
General function: Involved in transmembrane transport
Specific function: This is one of the several different receptors for 5-hydroxytryptamine (serotonin), a biogenic hormone that functions as a neurotransmitter, a hormone, and a mitogen. This receptor is a ligand-gated ion channel, which when activated causes fast, depolarizing responses. It is a cation-specific, but otherwise relatively nonselective, ion channel.

## Associated metabolites
Ethanol (PMID 19270242)

Protein: 5-hydroxytryptamine receptor 3C (gene HTR3C, UniProt Q8WXA8, HMDBP12055)